Ortholog: polyol transport system permease protein
KEGG ortholog K10228
Symbol: smoF, mtlF, mscF

## Pathways
* ABC transporters (map02010)

## Functional classification
* KEGG Orthology (KO) > Brite Hierarchies > Protein families: signaling and cellular processes > Transporters
* Transporters > ABC transporters, prokaryotic type > Saccharide, polyol, and lipid transporters > Putative sorbitol/mannitol transporter

## Genes in model organisms
* Pseudomonas aeruginosa PAO1: PA2339

## Cross-references
* COG: COG1175
* TC: 3.A.1.1.5 3.A.1.1.49

## References
* Schneider E. ABC transporters catalyzing carbohydrate uptake. Res Microbiol 152:303-10 (2001) doi:10.1016/S0923-2508(01)01201-3
* Stein MA et al. Cloning, nucleotide sequence, and overexpression of smoS, a component of a novel operon encoding an ABC transporter and polyol dehydrogenases of Rhodobacter sphaeroides Si4. J Bacteriol 179:6335-40 (1997) PMID:9335280
